Caption: In bold are the substances whose concentrations were determined. * Known to be nephrotoxic, tubulotoxic
Paper: Pre-transplant residual diuresis and oxalic acid concentration influence kidney graft survival. Gideon Post Hospers, et al. PLoS One. 2025;20(5). PMC12083809, F1
Pathway figure: Endogenous oxalic acid synthesis pathway
